Cdk18: innate immunity interactions
Curated in InnateDB. Organism: Mus musculus.

Tal1 interacts with Cdk18 (physical association; Cdk18 dna). chromatin immunoprecipitation assay, hematopoietic progenitor cell, hematopoietic cell line, PMID 19346495